# N-Acetylneuraminate 9-phosphate
KEGG compound C06241

## Properties
* Formula: C11H20NO12P
* Exact mass: 389.0723
* Mol weight: 389.25

## Reactions
* N-Acetylneuraminate 9-phosphate + H2O <=> N-Acetylneuraminate + Orthophosphate (R01805, EC 3.1.3.29)
* N-Acetylneuraminate 9-phosphate + Orthophosphate <=> N-Acetyl-D-mannosamine 6-phosphate + Phosphoenolpyruvate + H2O (R04435, EC 2.5.1.56, 2.5.1.57)

## Pathways
* O-Antigen nucleotide sugar biosynthesis (map00541)
* Metabolic pathways (map01100)
* Biosynthesis of nucleotide sugars (map01250)

## Modules
* CMP-Neu5Ac/Neu5Gc biosynthesis, animals, UDP-GlcNAc => CMP-Neu5Ac => CMP-Neu5Gc (M00955)

## Cross-references
* PubChem: 8482
* NIKKAJI: J2.761.995I
